Moore2023 - Gloeocapsopsis dulcis model  (BioModels MODEL2303050001): genome-scale metabolic model of Gloeocapsopsis dulcis
This is the first genome-scale model of G. dulcis, an extremely desiccation-tolerant cyanobacterium isolated from the Atacama desert by Azua-Bustos et al. (2014). We sequenced, closed, and annotated the G. dulcis genome, and created the model using KBase, and COBRApy. We included cyanobacterium-based photosynthesis reactions based on Toyoshima et al. (2020).

The model has 1251 reactions, 1198 metabolites and 0 genes. Metabolites by compartment: cytosol 1096, extracellular space 98, u0 4.
The model assigns no subsystems; reactions are grouped by the KEGG pathway of their KEGG reaction, so a group may be only a fragment of its pathway.

Subsystems (reactions, genes):
- Reactions with no subsystem: 373, 0
- Transport reactions: 130, 0
- Exchange and demand reactions: 104, 0
- Purine metabolism: 71, 0
- Porphyrin and chlorophyll metabolism: 50, 0
- Pyrimidine metabolism: 44, 0
- Fatty acid biosynthesis: 33, 0
- Arginine and proline metabolism: 29, 0
- Amino sugar and nucleotide sugar metabolism: 25, 0
- Phenylalanine, tyrosine and tryptophan biosynthesis: 22, 0
- Glycine, serine and threonine metabolism: 22, 0
- Alanine, aspartate and glutamate metabolism: 22, 0
- Carbon fixation in photosynthetic organisms: 20, 0
- Folate biosynthesis: 19, 0
- Lipopolysaccharide biosynthesis: 18, 0
- Pyruvate metabolism: 18, 0
- Ubiquinone and other terpenoid-quinone biosynthesis: 17, 0
- Valine, leucine and isoleucine biosynthesis: 17, 0
- Methane metabolism: 16, 0
- Pentose phosphate pathway: 16, 0
- Pantothenate and CoA biosynthesis: 16, 0
- Starch and sucrose metabolism: 16, 0
- Glycolysis / Gluconeogenesis: 15, 0
- Nicotinate and nicotinamide metabolism: 15, 0
- Glyoxylate and dicarboxylate metabolism: 15, 0
- One carbon pool by folate: 15, 0
- Terpenoid backbone biosynthesis: 15, 0
- Cysteine and methionine metabolism: 14, 0
- Peptidoglycan biosynthesis: 14, 0
- Lysine biosynthesis: 14, 0
- Carbon fixation pathways in prokaryotes: 13, 0
- Citrate cycle (TCA cycle): 11, 0
- Histidine metabolism: 11, 0
- Fatty acid degradation: 11, 0
- Nitrogen metabolism: 11, 0
- Riboflavin metabolism: 10, 0
- Fructose and mannose metabolism: 9, 0
- Thiamine metabolism: 9, 0
- Galactose metabolism: 8, 0
- Carotenoid biosynthesis: 8, 0
- Sulfur metabolism: 7, 0
- Biotin metabolism: 7, 0
- Streptomycin biosynthesis: 6, 0
- Glutathione metabolism: 6, 0
- Vitamin B6 metabolism: 6, 0
- D-Glutamine and D-glutamate metabolism: 6, 0
- Inositol phosphate metabolism: 5, 0
- Butanoate metabolism: 5, 0
- Propanoate metabolism: 4, 0
- Polyketide sugar unit biosynthesis: 4, 0
- beta-Alanine metabolism: 4, 0
- Valine, leucine and isoleucine degradation: 4, 0
- Glycerophospholipid metabolism: 4, 0
- Tyrosine metabolism: 4, 0
- Phenylalanine metabolism: 4, 0
- Glycerolipid metabolism: 3, 0
- Pentose and glucuronate interconversions: 3, 0
- Taurine and hypotaurine metabolism: 3, 0
- Lysine degradation: 3, 0
- Glucosinolate biosynthesis: 3, 0
- Tropane, piperidine and pyridine alkaloid biosynthesis: 3, 0
- Biosynthesis of siderophore group nonribosomal peptides: 2, 0
- D-Alanine metabolism: 2, 0
- Tryptophan metabolism: 2, 0
- Cyanoamino acid metabolism: 2, 0
- Caprolactam degradation: 2, 0
- Lipoic acid metabolism: 2, 0
- Novobiocin biosynthesis: 2, 0
- Aminoacyl-tRNA biosynthesis: 2, 0
- Aminobenzoate degradation: 2, 0
- Biosynthesis of vancomycin group antibiotics: 1, 0
- Tetracycline biosynthesis: 1, 0
- Aflatoxin biosynthesis: 1, 0
- C5-Branched dibasic acid metabolism: 1, 0
- Benzoxazinoid biosynthesis: 1, 0
- Isoquinoline alkaloid biosynthesis: 1, 0
- Benzoate degradation: 1, 0
- Dioxin degradation: 1, 0
- Xylene degradation: 1, 0
- Fatty acid elongation: 1, 0
- Toluene degradation: 1, 0
- Selenocompound metabolism: 1, 0
- Ascorbate and aldarate metabolism: 1, 0
- Butirosin and neomycin biosynthesis: 1, 0
- Atrazine degradation: 1, 0
- Flavonoid biosynthesis: 1, 0

Biomass reaction bio2 biomass (bio2 auto biomass): 0.394338 L-Alanine + 0.139851 L-Tyrosine + 0.0485214 L-Cysteine + 0.00287811 Pyridoxal phosphate + 0.00287811 Cl- + 0.192402 L-Lysine + 48.7734 H2O + 0.00287811 CoA + 0.179109 L-Phenylalanine + 0.00287811 FMN + Protein biosynthesis + 0.0401875 Stearoylcardiolipin (B. subtilis) + 0.254588 L-Arginine + 0.00287811 FAD + 0.111043 CTP + 0.00287811 Sulfate + 0.265465 L-Threonine + 53.4392 ATP + 0.0401875 phosphatidylethanolamine dioctadecanoyl + 0.00287811 Ubiquinone-8 + 0.00287811 Ca2+ + 0.297396 L-Isoleucine + 0.00287811 S-Adenosyl-L-methionine + 0.00287811 BIOT + 0.296674 Glycine + 0.00287811 2-Demethylmenaquinone 8 + 0.00287811 Heme + 0.275777 L-Glutamine + 0.0214124 dGTP + 0.00287811 K+ + DNA replication + 0.00287811 Calomide + 0.00287811 5-Methyltetrahydrofolate + 0.120115 GTP + 0.262386 L-Glutamate + 0.00287811 Spermidine + 0.00287811 UDP-N-acetylglucosamine + 0.00847817 Bactoprenyl diphosphate + 0.286521 L-Serine + 0.214665 L-Proline + RNA transcription + 0.00287811 TPP + 0.00847817 Peptidoglycan polymer (n subunits) + 0.00287811 Cu2+ + 0.00287811 Tetrahydrofolate + 0.00287811 ACP + 0.00287811 10-Formyltetrahydrofolate + 0.00287811 Siroheme + 0.146529 UTP + 0.00287811 NADP + 0.503763 L-Leucine + 0.0290346 dATP + 0.186925 L-Asparagine + 0.00287811 Menaquinone 8 + 0.00287811 Fe2+ + 0.00287811 Co2+ + 0.00287811 fe3 + 0.00287811 Mg + 0.31864 L-Valine + 0.00287811 Zn2+ + 0.0289416 TTP + 0.00287811 Mn2+ + 0.00847817 core oligosaccharide lipid A + 0.216378 L-Aspartate + 0.00287811 NAD + 0.0670299 L-Tryptophan + 0.0401875 Phosphatidylglycerol dioctadecanoyl + 0.00287811 Riboflavin + 0.0214323 dCTP + 0.00287811 GSH + 0.0907837 L-Histidine + 0.0854056 L-Methionine + 0.00287811 Putrescine + 0.00601615 beta-Carotene + 0.210311 Glycogen => 0.00287811 apo-ACP + 0.00287811 Dimethylbenzimidazole + 0.631357 PPi + Biomass + 53.3471 Phosphate + 53.35 ADP + 0.00287811 Cobinamide + 0.00847817 Peptidoglycan polymer (n-1 subunits) + 53.35 H+